Transport of inorganic cations/anions and amino acids/oligopeptides (SBML model, repository LucaSforza/sbml2sim) (part 5 of 5)

Organism: Homo sapiens
Publication: PMID 19164095, PMID 16461757, PMID 12734757, PMID 12845533, PMID 12739168, PMID 12759754, PMID 17693766, PMID 18400693, PMID 18195086, PMID 18690016, PMID 16955105, PMID 17581921
Annotated as: Reactome R-HSA-425393, GO:0006811

Teleologically, one might argue that inorganic cation and anion transport would be evolutionarily among the oldest transport functions. Eight families comprise the group that transports exclusively inorganic cations and anions across membranes : SLC4 plays a pivotal role in mediating Na+ - and/or Cl- -dependent transport of basic anions [e.g. HCO3-, (CO3)2-] in various tissues and cell types (in addition to pH regulation, specific members of this family also contribute to vectorial trans-epithelial base transport in several organ systems including the kidney, pancreas, and eye) (Pushkin A and Kurtz I, 2006); SLC8 is a group of Na+/Ca2+ exchangers (SLC8A1 is involved in cardiac contractility) (Quednau BD et al, 2004); SLC24 is a group of Na+/Ca2+ or Na+/K+ exchangers (Altimimi HF and Schnetkamp PP, 2007); SLC9 comprises Na+/H+ exchanger proteins involved in the electroneutral exchange of sodium ion and protons (Orlowski J and Grinstein S, 2004); SLC12 functions as Na+, K+ and Cl- ion electroneutral symporters (Hebert SC et al, 2004); SLC26 is the trans-epithelial multifunctional anion (e.g. sulfate, oxalate, HCO-, Cl-) exchanger family, important in cartilage development, production of thyroid hormone, sound amplification in the cochlea etc (Sindic A et al, 2007; Dorwart MR et al, 2008; Ashmore J, 2008). SLC34 is an important Type II Na+/(HPO4)2- symporter (Forster IC et al, 2006; Virkki LV et al, 2007); SLC20 was originally identified as a viral receptor, and functions as a Type III Na+/(H2PO4)- symporter (Collins JF et al, 2004; Virkki LV et al, 2007). Eight SLC gene families are involved in the transport of amino acids and oligopeptides.

51. SLC1A4-mediated exchange of extracellular cysteine for cytosolic alanine, serine, or threonine: Cys [extracellular region] [extracellular region] + alanine, serine, threonine, or cysteine [cytosol] [cytosol] + Na+ [cytosol] [cytosol] + Na+ [extracellular region] [extracellular region] => alanine, serine, threonine, or cysteine [extracellular region] [extracellular region] + Na+ [cytosol] [cytosol] + L-Cys [cytosol] [cytosol] + Na+ [extracellular region] [extracellular region]
   catalyst: SLC1A4 [plasma membrane] [plasma membrane]
   Reactome R-HSA-352354, GO:0015171, PMID 8910405, PMID 8101838, PMID 8340364
   SLC1A4, associated with the plasma membrane, mediates the exchange of cysteine and an extracellular sodium ion for a cytosolic sodium ion and any one of the four amino acids alanine, serine, threonine, or cysteine (Zerangue and Kavanaugh 1996).
52. SLC43A1 (LAT3)-mediated uptake of large neutral amino acids: ligands of SLC43A1 and SLC43A2 [extracellular region] [extracellular region] => ligands of SLC43A1 and SLC43A2 [cytosol] [cytosol]
   catalyst: SLC43A1 [plasma membrane] [plasma membrane]
   Reactome R-HSA-352103, GO:0015171, PMID 12930836
   SLC43A1 (LAT3), associated with the plasma membrane, mediates the uptake of isoleucine, leucine, methionine, phenylalanine, and valine in a biphasic and sodium ion-independent transport process. Northern blotting experiments indicate gene expression in liver, pancreas, and skeletal muscle, and at lower levels in many tissues including kidney and intestine (Babu et al. 2003).
53. SLC4A4 cotransports Na+ with 3HCO3-: 3 HCO3- [cytosol] [cytosol] + Na+ [cytosol] [cytosol] => 3 HCO3- [extracellular region] [extracellular region] + Na+ [extracellular region] [extracellular region]
   catalyst: SLC4A4 [plasma membrane] [plasma membrane]
   stimulator: AHCYL2 [cytosol] [cytosol]
   Reactome R-HSA-8878664, GO:0008510, PMID 9235899, PMID 9651366, PMID 10545938, PMID 24472682
   SLC4A family members 4, 5, 7, and 9 can each couple the transport of bicarbonate (HCO3-) with sodium ions (Na+). SLC4A4 (aka NBCE1) is an electrogenic sodium/bicarbonate cotransporter with a Na+:HCO3- stoichiometry of 1:3, although it can also be 1:2 (Burnham et al. 1997). SLC4A4 encodes a protein which is expressed in the kidney and pancreas, with lesser expression in many other tissues (Abuladze et al. 1998). Mutations in SLC4A4 cause permanent isolated proximal renal tubular acidosis (pRTA) (results in accumulation of acid in the body due to a failure of the kidneys to effectively acidify urine) with ocular abnormalities (Igarashi et al. 1999).Adenosylhomocysteinase 2 (AHCYL2) can upregulate ion-transporting proteins such as the electrogenic sodium bicarbonate cotransporter 1 (SLC4A4, a
54. SLC26A1,2 cotransport SO4(2-), H+ from extracellular region to cytosol: SO4(2-) [extracellular region] [extracellular region] + 2 H+ [extracellular region] [extracellular region] => SO4(2-) [cytosol] [cytosol] + 2 H+ [cytosol] [cytosol]
   catalyst: SLC26A1,2 [plasma membrane] [plasma membrane]
   Reactome R-HSA-427555, GO:1902358, GO:0015116, PMID 12713736, PMID 7923357, PMID 23506885
   The SLC26A1 and 2 genes encode proteins that facilitate sulfate (SO4(2-)) uptake into cells (Alper and Sharma 2013). The mechanism by which these transporters work is unclear but may be enhanced by extracellular halides or acidic pH environments, cotransporting protons electroneutrally. Both can transport SO4(2-) (as well as oxalate and Cl-) across the basolateral membrane of epithelial cells. SLC26A1 encodes the sulfate anion transporter 1 (SAT1) (Regeer et al. 2003) and is most abundantly expressed in the liver and kidney, with lower levels expressed in many other parts of the body. SLC26A2 is ubiquitously expressed and encodes a sulfate transporter (Diastrophic dysplasia protein, DTD, DTDST) (Hastbacka et al. 1994). This transporter provides sulfate for sulfation of glycosaminoglycan ch
55. Proton-coupled histidine and di-peptide cotransport: Histidine/di-peptides [lysosomal lumen] [lysosomal lumen] + H+ [lysosomal lumen] [lysosomal lumen] => Histidine/di-peptides [cytosol] [cytosol] + H+ [cytosol] [cytosol]
   catalyst: PHT cotransporters [lysosomal membrane] [lysosomal membrane]
   Reactome R-HSA-428007, GO:0015333, PMID 11741232
   A bioinformatics approach identified two further human transporters, PHT1 and PHT2 (Botka CW et al, 2000). These two transporters may be located on the lysosomal membrane for the proton-coupled export of histidine and di-peptides from lysosomal protein degradation.
56. SLC25A1 may exchange mitochondrial PEP for cytosolic anion: PEP [mitochondrial matrix] [mitochondrial matrix] + organic anion [cytosol] [cytosol] => organic anion [mitochondrial matrix] [mitochondrial matrix] + PEP [cytosol] [cytosol]
   catalyst: SLC25A1 [mitochondrial inner membrane] [mitochondrial inner membrane]
   Reactome R-HSA-372449, GO:0015142, PMID 34520823, PMID 4719206, PMID 35728586, PMID 11945784, PMID 4716993, PMID 11946196
   A variety of models assign phosphoenolpyruvate (PEP) generated in the mitochondrial matrix by PCK2 (Phosphoenolpyruvate carboxykinase (GTP), mitochondrial) a role in the regulation of gluconeogenesis and its integration with other aspects of metabolism (e.g., Bluemel et al. 2021; Merrins et al. 2022; Soling et al. 1973; Yu et al. 2021). An attractive recent suggestion is that this process may specifically play a key role in regulating insulin secretion by pancreatic beta cells in response to changing blood glucose levels (Merrins et al. 2022).Exchange of citrate for PEP across a membrane has been demonstrated in several model systems (Kleineke et al. 1973; Robinson 1971; Shug and Shrago 1973; Sul et al. 1976; Stipani et al, 1980) but the direction in which it proceeds under physiological c
57. SLC16A10-mediated uptake of aromatic amino acids: ligands of SLC16A10 [extracellular region] [extracellular region] => ligands of SLC16A10 [cytosol] [cytosol]
   catalyst: SLC16A10 [plasma membrane] [plasma membrane]
   Reactome R-HSA-352158, GO:0015171, PMID 11278508, PMID 15918515, PMID 11827462
   SLC16A10 mediates the reversible facilitated diffusion of phenylalanine, tyrosine, and tryptophan across the plasma membrane. The process is Na+-independent and not coupled to H+ transport. As measured by Northern blotting SLC16A10 is widely expressed in the body but especially abundant in kidney. In situ hybridization studies indicate that the gene product is abundant in kidney proximal tubules (Kim et al. 2001; Kim et al. 2002; Park et al. 2005).
58. Na+/H+ exchanger transport (at trans-golgi membrane): Na+ [cytosol] [cytosol] + H+ [Golgi lumen] [Golgi lumen] => Na+ [Golgi lumen] [Golgi lumen] + H+ [cytosol] [cytosol]
   catalyst: SLC9A7/8 [Golgi membrane] [Golgi membrane]
   Reactome R-HSA-426015, GO:0015385, PMID 15522866, PMID 11279194
   NHE7 and 8 (SLC9A7,8) (Nakamura N et al, 2005) are expressed ubiquitously and thought to play a housekeeping role in pH homeostasis in the trans-golgi network.
59. SLC6A12 (BGT-1)-mediated uptake of GABA and betaine: 2 Cl- [extracellular region] [extracellular region] + 3 Na+ [extracellular region] [extracellular region] + ligands of SLC6A12 (BGT-1) [extracellular region] [extracellular region] => 2 Cl- [cytosol] [cytosol] + 3 Na+ [cytosol] [cytosol] + ligands of SLC6A12 (BGT-1) [cytosol] [cytosol]
   catalyst: SLC6A12 [plasma membrane] [plasma membrane]
   Reactome R-HSA-352029, GO:0015171, PMID 10358010, PMID 7589472
   The plasma membrane transport protein SLC6A12 (BGT-1) mediates the uptake of GABA (gamma-aminobutyrate) and betaine and, less efficiently, of diminobutyrate (DABA) and beta-alanine. Together with each amino acid molecule, 3 sodium ions and 2 chloride ions are taken up. In the body, SLC6A12 is expressed in the proximal tubules of the kidney and cells of the central nervous system (Rasola et al. 1995; Matskevitch et al. 1999).
60. SLC7A2, isoform B (CAT-2B)-mediated uptake of cationic amino acids: L-Arg, L-Lys, L-Orn [extracellular region] [extracellular region] => L-Arg, L-Lys, L-Orn [cytosol] [cytosol]
   catalyst: SLC7A2-1 [plasma membrane] [plasma membrane]
   Reactome R-HSA-375768, GO:0015171, PMID 18195088, PMID 9174363, PMID 12202949
   SLC7A2, isoform B, mediates the uptake of cationic amino acids across the plasma membranes of non-epithelial cells (Broer 2008; Closs et al. 1997; Furesz et al. 2002).
61. SLC9A9 exchanges Na+ for H+ across the late endosome membrane: Na+ [cytosol] [cytosol] + H+ [late endosome lumen] [late endosome lumen] => H+ [cytosol] [cytosol] + Na+ [late endosome lumen] [late endosome lumen]
   catalyst: SLC9A9 [late endosome membrane] [late endosome membrane]
   Reactome R-HSA-425965, GO:0015385, PMID 15522866
   NHE9 (SLC9A9) (Nakamura al. 2005) is expressed ubiquitously and thought to play a housekeeping role in pH homeostasis in the late endosome membrane.
62. SLC5A8 (SMCT) co-transports monocarboxylates and Na+ from extracellular region to cytosol: monocarboxylates transported by SLC5A8 [extracellular region] [extracellular region] + 2 Na+ [extracellular region] [extracellular region] => 2 Na+ [cytosol] [cytosol] + monocarboxylates transported by SLC5A8 [cytosol] [cytosol]
   catalyst: SLC5A8 [plasma membrane] [plasma membrane]
   Reactome R-HSA-429749, GO:0008028, PMID 15090606, PMID 33353981, PMID 14966140
   The human tumour suppressor gene SLC5A8 encodes sodium-coupled monocarboxylate transporter 1, SMCT1 (also called AIT) and is abundantly expressed in the colon (Coady et al. 2004, Myauchi et al. 2004). When the human protein is expressed in Xenopus oocytes, it was found to transport small monocarboxylates and carboxylate drugs, co-transporting Na+ ions electrogenically (2 Na+ ions co-transported with 1 carboxylate). Covarrubias et al. (2021) describe SLC5A8 as one of the transporters that feeds extracellular NCA into the Preiss-Handler pathway for nicotinamide biosynthesis.
63. SLC26A4 transports I- from cytosol to extracellular region: I- [cytosol] [cytosol] => I- [extracellular region] [extracellular region]
   catalyst: SLC26A4 [plasma membrane] [plasma membrane]
   Reactome R-HSA-5627802, GO:0015111, PMID 16914891
   SLC26 members A3, 4 and 6 are able to exchange chloride for bicarbonate. SLC26A4 (Pendrin) can also mediate the efflux of iodide (I-) from the apical membranes of thyroid and inner ear cells. SLC26A4 is highly expressed in the adult thyroid and its activity is necessary for production of thyroid hormone (Dossena et al. 2006). Mutations in this gene are associated with Pendred syndrome, an autosomal-recessive disease which is the most common form of syndromic deafness and associated goitre.
64. SLC1A5-mediated exchange of alanine and glutamine across the plasma membrane: Na+ [cytosol] [cytosol] + L-Gln [cytosol] [cytosol] + L-Ala [extracellular region] [extracellular region] + Na+ [extracellular region] [extracellular region] => Na+ [cytosol] [cytosol] + L-Gln [extracellular region] [extracellular region] + Na+ [extracellular region] [extracellular region] + L-Ala [cytosol] [cytosol]
   catalyst: SLC1A5 [plasma membrane] [plasma membrane]
   Reactome R-HSA-352379, GO:0015171, PMID 10698697, PMID 8702519
   SLC1A5, associated with the plasma membrane, mediates the exchange of extracellular alanine for cytosolic glutamine (Broer et al. 2000).
65. SLC4A5,7,9 cotransport Na+ with 3HCO3-: 3 HCO3- [cytosol] [cytosol] + Na+ [cytosol] [cytosol] => 3 HCO3- [extracellular region] [extracellular region] + Na+ [extracellular region] [extracellular region]
   catalyst: SLC4A5,7,9 [plasma membrane] [plasma membrane]
   Reactome R-HSA-425483, GO:0008510, PMID 10978526, PMID 11788353, PMID 10347222, PMID 10362779, PMID 11305939
   Members of the SLC4A family couple the transport of bicarbonate (HCO3-) with sodium ions (Na+); they being members 4, 5, 7 and 9. SLC4A5 encodes a protein which is expressed in liver, spleen and testes, with lower levels expressed in parts of the brain and kidney (Sassani et al. 2002). It may have a housekeeping function in regulating the pH of these tissues (Pushkin et al. 2000).SLC4A7 (aka NBC3, NBCn1) encodes a protein which performs electroneutral cotransport of Na+ and HCO3- with a 1:1 stoichiometry. It is highly expressed in testes and spleen and, to a lesser extent, in many other tissues including heart, muscle, kidney and GI tract (Pushkin et al. 1999).SLC4A9 (aka AE4) was originally thought to exchange Cl- with HCO3- (hence the name AE4) but this has not been reported. Consensus h
66. SLC6A20 cotransports L-Pro, Na+ from the extracellular region to cytosol: L-Pro [extracellular region] [extracellular region] + Na+ [extracellular region] [extracellular region] => Na+ [cytosol] [cytosol] + L-Pro [cytosol] [cytosol]
   catalyst: SLC6A20 [plasma membrane] [plasma membrane]
   Reactome R-HSA-352052, GO:0015171, PMID 15632147
   SLC6A20, associated with the plasma membrane, mediates the uptake of proline plus a sodium ion. The human protein is expressed in the intestine and kidney (Takanaga et al. 2005).
67. K+-independent Li+/Ca2+ exchanger transport: 4 Li+ [extracellular region] [extracellular region] + Ca2+ [cytosol] [cytosol] => Ca2+ [extracellular region] [extracellular region] + 4 Li+ [cytosol] [cytosol]
   catalyst: SLC24A6 [plasma membrane] [plasma membrane]
   Reactome R-HSA-425822, GO:0015368, PMID 15060069, PMID 14625281
   SLC24A6 (NCKX6, NCLX) (Palty R et al, 2004) encodes a protein which can transport Li+ or Na+ in exchange for Ca2+ in an K+-independent manner (Cai X and Lytton J, 2004). Lithium exchange with calcium is shown here.
68. SLC1A4-mediated exchange of extracellular threonine for cytosolic alanine, serine, or cysteine: alanine, serine, threonine, or cysteine [cytosol] [cytosol] + Na+ [cytosol] [cytosol] + Na+ [extracellular region] [extracellular region] + L-Thr [extracellular region] [extracellular region] => L-Thr [cytosol] [cytosol] + alanine, serine, threonine, or cysteine [extracellular region] [extracellular region] + Na+ [cytosol] [cytosol] + Na+ [extracellular region] [extracellular region]
   catalyst: SLC1A4 [plasma membrane] [plasma membrane]
   Reactome R-HSA-352371, GO:0015171, PMID 8910405, PMID 8101838, PMID 8340364
   SLC1A4, associated with the plasma membrane, mediates the exchange of threonine and an extracellular sodium ion for a cytosolic sodium ion and any one of the four amino acids alanine, serine, threonine, or cysteine (Zerangue and Kavanaugh 1996).
69. SLC6A19 cotransports neutral amino acids, Na+ from extracellular region to cytosol: neutral amino acids [extracellular region] [extracellular region] + Na+ [extracellular region] [extracellular region] => Na+ [cytosol] [cytosol] + neutral amino acids [cytosol] [cytosol]
   catalyst: SLC6A19 [plasma membrane] [plasma membrane]
   Reactome R-HSA-375473, GO:0015171, PMID 15286788, PMID 15286787
   SLC6A19 mediates the uptake of neutral amino acids across the plasma membrane. Uptake of an amino acid molecule is accompanied by uptake of a sodium ion. The protein is abundant in cells in the small intestine and kidney. Its deficiency is associated with Hartnup disorder, the failure to take up neutral amino acids efficiently from the gut lumen and to reabsorb them in the proximal kidney tubule (Kleta et al. 2004, Seow et al. 2004).
70. SLC5A5 cotransports Na+ with I- from extracellular region to cytosol: I- [extracellular region] [extracellular region] + Na+ [extracellular region] [extracellular region] => Na+ [cytosol] [cytosol] + I- [cytosol] [cytosol]
   catalyst: SLC5A5 [plasma membrane] [plasma membrane]
   Reactome R-HSA-429591, GO:0008507, PMID 8806637, PMID 9171822
   Human SLC5A5 encodes a Na+/I- symporter, NIS (Smanik et al. 1996). NIS is localized in the basolateral membrane facing the bloodstream and mediates iodide accumulation into thyrocytes. Defects in SLC5A5 cause congenital hypothyroidism due to dyshormonogenesis type 1 (CHDH1) (Fujiwara et al. 1997). NIS, together with AIT (see next reaction), mediates iodide transfer from blood to the colloid lumen of thyrocytes.
71. Vesicular inhibitory amino acid transport: H+ [synaptic vesicle] [synaptic vesicle] + Inhibitory amino acids [cytosol] [cytosol] => Inhibitory amino acids [synaptic vesicle] [synaptic vesicle] + H+ [cytosol] [cytosol]
   catalyst: SLC32A1 [synaptic vesicle membrane] [synaptic vesicle membrane]
   Reactome R-HSA-428625, GO:0015495, PMID 12115694
   Gamma-Aminobutyric acid (GABA) is the major inhibitorytransmitter of the vertebrate retina. The gene SLC32A1 encodes the vesicular inhibitory amino acid transporter (VIAAT, also called vesicular GABA transporter VGAT) (Jellali A et al, 2002). VIAAT is a proton-coupled amino acid antiporter, uptaking the inhibitory neurotransmitters GABA and glycine into synaptic vesicles in exchange for protons. This process is driven by the H+-ATPase, providing the driving force for uptake of these neurotransmitters. The protein is expressed throughout the terminal ends of horizontal cells of the retina.
72. SLC24A5 exchanges cytosolic 4Na+ for Golgi luminal Ca2+, K+: K+ [Golgi lumen] [Golgi lumen] + 4 Na+ [cytosol] [cytosol] + Ca2+ [Golgi lumen] [Golgi lumen] => K+ [cytosol] [cytosol] + 4 Na+ [Golgi lumen] [Golgi lumen] + Ca2+ [cytosol] [cytosol]
   catalyst: SLC24A5 [trans-Golgi network membrane] [trans-Golgi network membrane]
   Reactome R-HSA-5626316, GO:0008273, PMID 18166528
   The five members of the NCKX (SLC24) family are all able to exchange one Ca2+ and one K+ for four Na+. SLC24A5 encodes a trans-Golgi network exchanger protein NCKX5 which is expressed in melanocytes and regulates human epidermal melanogenesis (Ginger et al. 2008).
73. SLC38A1 (ATA1)-mediated uptake of neutral amino acids: Na+ [extracellular region] [extracellular region] + ligands of SLC38A1 [extracellular region] [extracellular region] => Na+ [cytosol] [cytosol] + ligands of SLC38A1 [cytosol] [cytosol]
   catalyst: SLC38A1 [plasma membrane] [plasma membrane]
   Reactome R-HSA-352119, GO:0015171, PMID 10891391
   SLC38A1 (ATA1), associated with the plasma membrane, mediates the uptake of neutral amino acids, especially alanine, asparagine, glutamine, methionine, and serine in a sodium ion-dependent transport process. Northern blotting experiments indicate gene expression in placenta and heart, and at lower levels in other tissues including brain, lung, skeletal muscle, spleen, stomach and testis, but not kidney or intestine (Wang et al. 2000).
74. SLC5A12 cotransports Na+ with LACT, PYR, NCA from extracellular region to cytosol: LACT, PYR, NCA [extracellular region] [extracellular region] + Na+ [extracellular region] [extracellular region] => Na+ [cytosol] [cytosol] + LACT, PYR, NCA [cytosol] [cytosol]
   catalyst: SLC5A12 [plasma membrane] [plasma membrane]
   Reactome R-HSA-8876312, GO:0005343, PMID 17692818
   The sodium-coupled monocarboxylate transporter 2 (SLC5A12, SMCT2) acts as a plasma membrane-bound electroneutral and low-affinity Na+-dependent sodium-coupled solute transporter. It is highly expressed in the kidney cortex and may be responsible for the first step of reabsorption of monocarboxylates from the proximal tubule lumen. Functional studies of SLC5A12 expressed in mammalian cells show it can mediate cotransport of Na+ with lactate, pyruvate and nicotinate (Gopal et al. 2007).
75. SLC25A10 mediates exchange of malate and phosphate: MAL [mitochondrial matrix] [mitochondrial matrix] + Pi [cytosol] [cytosol] => MAL [cytosol] [cytosol] + Pi [mitochondrial matrix] [mitochondrial matrix]
   catalyst: SLC25A10 [mitochondrial inner membrane] [mitochondrial inner membrane]
   Reactome R-HSA-372843, GO:0005310, PMID 10585886, PMID 29211846
   SLC25A10, the mitochondrial dicarboxylate carrier protein in the inner mitochondrial membrane, mediates the reversible exchange of mitochondrial malate for cytosolic phosphate (Fiermonte et al. 1999). Mutations in the human SLC25A10 gene disrupt malate transport and are associated with severe clinical phenotypes (Punzi et al. 2018).
76. SLC24A1-4 exchange extracellular 4Na+ for cytosolic Ca2+, K+: K+ [cytosol] [cytosol] + Ca2+ [cytosol] [cytosol] + 4 Na+ [extracellular region] [extracellular region] => 4 Na+ [cytosol] [cytosol] + K+ [extracellular region] [extracellular region] + Ca2+ [extracellular region] [extracellular region]
   catalyst: SLC24A1-4 [plasma membrane] [plasma membrane]
   Reactome R-HSA-425678, GO:0008273, PMID 10662833, PMID 9856482, PMID 11294880, PMID 12379639, PMID 16357253
   The five members of the NCKX (SLC24) family are all able to exchange one Ca2+ and one K+ for four Na+. NCKX1 (SLC24A1) encodes an exchanger protein which is the most extensively studied member (Tucker et al. 1998). It is highly expressed in the eye. Other members are expressed in the brain and skin as well as the eye (Prinsen et al. 2000, Kraev et al. 2001, Li et al. 2002, Lamason et al. 2005).
77. SLC6A18 transports Gly from extracellular region to cytosol: Gly [extracellular region] [extracellular region] => Gly [cytosol] [cytosol]
   catalyst: SLC6A18 [plasma membrane] [plasma membrane]
   Reactome R-HSA-351963, GO:0015171, PMID 15121838, PMID 16125675
   The protein SLC6A18 was first identified as an amino acid transporter based on sequence similarity to other members of the SLC6 protein family (Hoglund et al. 2005). It is annotated here as mediating glycine uptake based on the phenotype of mice homozygous for a null mutation in the homologous gene (Quan et al. 2004).
78. SLC36A4 transports extracellular L-Pro to the cytosol: L-Pro [extracellular region] [extracellular region] => L-Pro [cytosol] [cytosol]
   catalyst: SLC36A4 [plasma membrane] [plasma membrane]
   Reactome R-HSA-8870354, GO:1904271, GO:0015193, PMID 21097500
   Plasma membrane-associated SLC36A4 (solute carrier family 36 member 4, also known as PAT4 - proton-coupled amino acid transporter 4) mediates the uptake of extracellular L-Pro (L-proline) (Pillai and Meredith 2011).
79. SLC25A29 transports basic amino acids from cytosol to mitochondrial matrix: SLC25A29 substrates [cytosol] [cytosol] => SLC25A29 substrates [mitochondrial matrix] [mitochondrial matrix]
   catalyst: SLC25A29 [mitochondrial inner membrane] [mitochondrial inner membrane]
   Reactome R-HSA-8959781, GO:0015174, PMID 24652292
   Members of the solute carrier family 25 (SLC25) can transport carboxylates, amino acids, nucleotides and cofactors across the inner mitochondrial membrane, thereby connecting cytosolic and matrix functions. The main physiological role of mitochondrial basic amino acids transporter (SLC25A29) is to carry basic amino acids into the mitochondrion. It transports arginine (L-Arg), lysine (L-Lys), homoarginine (homoArg), methylarginine (methylArg) and, to a much lesser extent, ornithine (L-Orn) and histidine (L-His) (Porcelli et al. 2014).